MNXR134292: ITP:Sedoheptulose 7-phosphate 1-phosphotransferase

Reaction: ITP (MNXM1103428) + D-sedoheptulose 7-phosphate (MNXM733314) = IDP (MNXM1104559) + H(+) (MNXM1) + D-sedoheptulose 1,7-bisphosphate (MNXM507505)
Mass and charge balanced.
Compounds:
- ITP (MNXM1103428; chebi:61402), C10H11N4O14P3, charge -4, SMILES O=C1NC=NC2=C1N=CN2[C@@H]1O[C@H](COP(=O)([O-])OP(=O)([O-])OP(=O)([O-])[O-])[C@@H](O)[C@H]1O
- D-sedoheptulose 7-phosphate (MNXM733314; chebi:57483), C7H13O10P, charge -2, SMILES O=C(CO)[C@@H](O)[C@H](O)[C@H](O)[C@H](O)COP(=O)([O-])[O-]
- IDP (MNXM1104559; chebi:58280), C10H11N4O11P2, charge -3, SMILES O=C1NC=NC2=C1N=CN2[C@@H]1O[C@H](COP(=O)([O-])OP(=O)([O-])[O-])[C@@H](O)[C@H]1O
- H(+) (MNXM1; mnx:PROTON), H, charge 1, SMILES [H+]
- D-sedoheptulose 1,7-bisphosphate (MNXM507505; chebi:58335), C7H12O13P2, charge -4, SMILES O=C(COP(=O)([O-])[O-])[C@@H](O)[C@H](O)[C@H](O)[C@H](O)COP(=O)([O-])[O-]
EC numbers: 2.7.1.11 (6-phosphofructokinase)

The same reaction in each source database:
- ModelSEED rxn01348 (ITP:Sedoheptulose 7-phosphate 1-phosphotransferase): ITP + Sedoheptulose7-phosphate = H+ + IDP + Sedoheptulose 1,7-bisphosphate
